Cholesterol and bile acid biosynthesis
Impact of Cholesterol Metabolism in Immune Cell Function and Atherosclerosis. María Aguilar-Ballester, et al. Nutrients. 2020 Jul;12(7):2021. PMC7400846, F2

Cholesterol and bile acid biosynthesis. (A) In conditions of cholesterol depletion, the sterol regulatory element-binding protein 2 (SREBP2)–SREBP cleavage activating protein (SCAP) complex in the ER is transported to the Golgi apparatus where it is sequentially cleaved by site 1 protease (SP1) and SP2 at different sites to become active. Active nuclear (n)SREBP2 enters into the nucleus and binds to sterol regulatory element (SRE) sequences of target genes to induce the expression of genes involved in cholesterol synthesis such as the rate-limiting cholesterol synthesis enzyme 3-hydroxy-3-methyl-glutaryl coenzyme A reductase (HMG-CoAR). De novo synthetized cholesterol is stored or assembled in very low density lipoproteins (VLDL) in the Golgi apparatus for secretion into the circulation. (B) When ER membrane cholesterol exceeds 5% mol of the total lipids, sterol-sensing domains (SSD) in SCAP undergo a conformational change and the complex binds to insulin-induced gene 1 (INSIG1) or INSIG2, remaining inactive. Meanwhile, HMG-CoAR also binds to INSIG1 or INSIG2 for ubiquitilation and degradation, or it is inactivated by phosphorylation. (C) Cholesterol enters into the hepatocyte by low-density lipoprotein (LDL) receptor (LDLr) or through scavenger receptor class B type 1 (SRBI) by the delivery of high-density lipoprotein (HDL) reverse cholesterol transport. In the liver, it is stored as cholesterol ester after being esterified by acetyl coenzyme A (Ac-CoA) acetyltransferase 2 (ACAT2). It can also be used to synthetize bile acids in the biosynthetic metabolic pathway with the cytochrome P450 family 7 subfamily A member 1 (CYP7A1) enzyme as a rate-limiting factor. Bile acids will be secreted into the gallbladder as bile salts by adenosine triphosphate-binding cassette subfamily B member 11 (ABCB11) transporter. Cholesterol excess is also effluxed by adenosine triphosphate-binding cassette transporter G5/G8 (ABCG5/G8) into the gallbladder for secretion into the intestine.

Automatic matches of the figure's words to Homo sapiens gene names (unchecked): SP2, SP1, SCAP, LDLR, ACAT2, INSIG1, INSIG2, SHE, ABCG8, ABCG5, ABCB11
